# Melanosome membrane
Organism: Homo sapiens
Source: Membranome, membrane

Members (6):
DCT, GPNMB, MLANA, PMEL, TYR, TYRP1